A mathematical model

Component membrane
  values: V = -82.4202 millivolt, Cm = 1 microF per cm2, Vmyo = 2.584e-05 microlitre, VJSR = 1.2e-07 microlitre, VNSR = 2.098e-06 microlitre, Vss = 1.485e-09 microlitre, Acap = 0.0001534 cm2, Ko = 5400 micromolar, Nao = 140000 micromolar, Cao = 1800 micromolar, R = 8.314 joule per mole kelvin, T = 298 kelvin, F = 96.5 coulomb per millimole, stim_start = 20 millisecond, stim_end = 100000 millisecond, stim_period = 71.43 millisecond, stim_duration = 0.5 millisecond, stim_amplitude = -80 picoA per picoF
  i_stim = {stim_amplitude if time >= stim_start and time <= stim_end and time - stim_start - floor((time - stim_start) / stim_period) * stim_period <= stim_duration; otherwise 0}
  d(V)/dtime = -(i_CaL + i_pCa + i_NaCa + i_Cab + i_Na + i_Nab + i_NaK + i_Kto_f + i_Kto_s + i_K1 + i_Ks + i_Kur + i_Kss + i_Kr + i_ClCa + i_stim)
Component calcium_concentration
  values: Cai = 0.115001 micromolar, Cass = 0.115001 micromolar, CaJSR = 1299.5 micromolar, CaNSR = 1299.5 micromolar, CMDN_tot = 50 micromolar, CSQN_tot = 15000 micromolar, Km_CMDN = 0.238 micromolar, Km_CSQN = 800 micromolar
  d(Cai)/dtime = Bi * (J_leak + J_xfer - (J_up + J_trpn + (i_Cab + i_pCa - 2 * i_NaCa) * Acap * Cm / (2 * Vmyo * F)))
  d(Cass)/dtime = Bss * (J_rel * VJSR / Vss - (J_xfer * Vmyo / Vss + i_CaL * Acap * Cm / (2 * Vss * F)))
  d(CaJSR)/dtime = BJSR * (J_tr - J_rel)
  d(CaNSR)/dtime = (J_up - J_leak) * Vmyo / VNSR - J_tr * VJSR / VNSR
  Bi = (1 + CMDN_tot * Km_CMDN / (Km_CMDN + Cai)^2)^(-1)
  Bss = (1 + CMDN_tot * Km_CMDN / (Km_CMDN + Cass)^2)^(-1)
  BJSR = (1 + CSQN_tot * Km_CSQN / (Km_CSQN + CaJSR)^2)^(-1)
Component calcium_fluxes
  values: k_plus_htrpn = 0.00237 per micromolar millisecond, k_minus_htrpn = 3.2e-05 per millisecond, k_plus_ltrpn = 0.0327 per micromolar millisecond, k_minus_ltrpn = 0.0196 per millisecond, P_RyR = 0, v1 = 4.5 per millisecond, tau_tr = 20 millisecond, v2 = 1.74e-05 per millisecond, tau_xfer = 8 millisecond, v3 = 0.45 micromolar per millisecond, Km_up = 0.5 micromolar
  J_rel = v1 * (P_O1 + P_O2) * (CaJSR - Cass) * P_RyR
  J_tr = (CaNSR - CaJSR) / tau_tr
  J_xfer = (Cass - Cai) / tau_xfer
  J_leak = v2 * (CaNSR - Cai)
  J_up = v3 * Cai^2 / (Km_up^2 + Cai^2)
  J_trpn = k_plus_htrpn * Cai * (HTRPN_tot - HTRPN_Ca) + k_plus_ltrpn * Cai * (LTRPN_tot - LTRPN_Ca) - (k_minus_htrpn * HTRPN_Ca + k_minus_ltrpn * LTRPN_Ca)
  d(P_RyR)/dtime = (-0.04) * P_RyR - 0.1 * i_CaL / i_CaL_max * exp((-(V - 5)^2) / 648)
Component calcium_buffering
  values: LTRPN_tot = 70 micromolar, HTRPN_tot = 140 micromolar, LTRPN_Ca = 11.2684 micromolar, HTRPN_Ca = 125.29 micromolar
  d(LTRPN_Ca)/dtime = k_plus_ltrpn * Cai * (LTRPN_tot - LTRPN_Ca) - k_minus_ltrpn * LTRPN_Ca
  d(HTRPN_Ca)/dtime = k_plus_htrpn * Cai * (HTRPN_tot - HTRPN_Ca) - k_minus_htrpn * HTRPN_Ca
Component ryanodine_receptors
  values: P_O1 = 1.49102e-05, P_O2 = 9.51726e-11, P_C2 = 0.00016774, k_plus_a = 0.006075 micromolar4 per millisecond, k_minus_a = 0.07125 per millisecond, k_plus_b = 0.00405 micromolar3 per millisecond, k_minus_b = 0.965 per millisecond, k_plus_c = 0.009 per millisecond, k_minus_c = 0.0008 per millisecond, m = 3, n = 4
  d(P_O1)/dtime = k_plus_a * Cass^n * P_C1 + k_minus_b * P_O2 + k_minus_c * P_C2 - (k_minus_a * P_O1 + k_plus_b * Cass^m * P_O1 + k_plus_c * P_O1)
  P_C1 = 1 - (P_C2 + P_O1 + P_O2)
  d(P_O2)/dtime = k_plus_b * Cass^m * P_O1 - k_minus_b * P_O2
  d(P_C2)/dtime = k_plus_c * P_O1 - k_minus_c * P_C2
Component L_type_calcium_current
  values: i_CaL_max = 7 picoA per picoF, E_CaL = 63 millivolt, g_CaL = 0.1729 milliS per microF, O = 9.30308e-19, C2 = 0.000124216, C3 = 5.78679e-09, C4 = 1.19816e-13, I1 = 4.97923e-19, I2 = 3.45847e-14, I3 = 1.85106e-14, Kpcb = 0.0005 per millisecond, Kpc_max = 0.23324 per millisecond, Kpc_half = 20 micromolar
  i_CaL = g_CaL * O * (V - E_CaL)
  d(O)/dtime = alpha * C4 + Kpcb * I1 + 0.001 * (alpha * I2 - Kpcf * O) - (4 * beta * O + gamma * O)
  C1 = 1 - (O + C2 + C3 + C4 + I1 + I2 + I3)
  d(C2)/dtime = 4 * alpha * C1 + 2 * beta * C3 - (beta * C2 + 3 * alpha * C2)
  d(C3)/dtime = 3 * alpha * C2 + 3 * beta * C4 - (2 * beta * C3 + 2 * alpha * C3)
  d(C4)/dtime = 2 * alpha * C3 + 4 * beta * O + 0.01 * (4 * Kpcb * beta * I1 - alpha * gamma * C4) + 0.002 * (4 * beta * I2 - Kpcf * C4) + 4 * beta * Kpcb * I3 - (3 * beta * C4 + alpha * C4 + 1 * gamma * Kpcf * C4)
  d(I1)/dtime = gamma * O + 0.001 * (alpha * I3 - Kpcf * I1) + 0.01 * (alpha * gamma * C4 - 4 * beta * Kpcf * I1) - Kpcb * I1
  d(I2)/dtime = 0.001 * (Kpcf * O - alpha * I2) + Kpcb * I3 + 0.002 * (Kpcf * C4 - 4 * beta * I2) - gamma * I2
  d(I3)/dtime = 0.001 * (Kpcf * I1 - alpha * I3) + gamma * I2 + 1 * gamma * Kpcf * C4 - (4 * beta * Kpcb * I3 + Kpcb * I3)
  alpha = 0.4 * exp((V + 12) / 10) * (1 + 0.7 * exp((-(V + 40)^2) / 10) - 0.75 * exp((-(V + 20)^2) / 400)) / (1 + 0.12 * exp((V + 12) / 10))
  beta = 0.05 * exp((-(V + 12)) / 13)
  gamma = Kpc_max * Cass / (Kpc_half + Cass)
  Kpcf = 13 * (1 - exp((-(V + 14.5)^2) / 100))
Component calcium_pump_current
  values: i_pCa_max = 1 picoA per picoF, Km_pCa = 0.5 micromolar
  i_pCa = i_pCa_max * Cai^2 / (Km_pCa^2 + Cai^2)
Component sodium_calcium_exchange_current
  values: k_NaCa = 292.8 picoA per picoF, K_mNa = 87500 micromolar, K_mCa = 1380 micromolar, k_sat = 0.1, eta = 0.35
  i_NaCa = k_NaCa * 1 / (K_mNa^3 + Nao^3) * 1 / (K_mCa + Cao) * 1 / (1 + k_sat * exp((eta - 1) * V * F / (R * T))) * (exp(eta * V * F / (R * T)) * Nai^3 * Cao - exp((eta - 1) * V * F / (R * T)) * Nao^3 * Cai)
Component calcium_background_current
  values: g_Cab = 0.000367 milliS per microF
  i_Cab = g_Cab * (V - E_CaN)
  E_CaN = R * T / (2 * F) * ln(Cao / Cai)
Component sodium_concentration
  values: Nai = 14237.1 micromolar
  d(Nai)/dtime = (-(i_Na + i_Nab + 3 * i_NaK + 3 * i_NaCa)) * Acap * Cm / (Vmyo * F)
Component fast_sodium_current
  values: g_Na = 13 milliS per microF, O_Na = 7.13483e-07, C_Na1 = 0.000279132, C_Na2 = 0.020752, I1_Na = 6.73345e-07, I2_Na = 1.55787e-09, IF_Na = 0.000153176, IC_Na2 = 0.0113879, IC_Na3 = 0.34278
  i_Na = g_Na * O_Na * (V - E_Na)
  E_Na = R * T / F * ln((0.9 * Nao + 0.1 * Ko) / (0.9 * Nai + 0.1 * Ki))
  C_Na3 = 1 - (O_Na + C_Na1 + C_Na2 + IF_Na + I1_Na + I2_Na + IC_Na2 + IC_Na3)
  d(C_Na2)/dtime = alpha_Na11 * C_Na3 + beta_Na12 * C_Na1 + alpha_Na3 * IC_Na2 - (beta_Na11 * C_Na2 + alpha_Na12 * C_Na2 + beta_Na3 * C_Na2)
  d(C_Na1)/dtime = alpha_Na12 * C_Na2 + beta_Na13 * O_Na + alpha_Na3 * IF_Na - (beta_Na12 * C_Na1 + alpha_Na13 * C_Na1 + beta_Na3 * C_Na1)
  d(O_Na)/dtime = alpha_Na13 * C_Na1 + beta_Na2 * IF_Na - (beta_Na13 * O_Na + alpha_Na2 * O_Na)
  d(IF_Na)/dtime = alpha_Na2 * O_Na + beta_Na3 * C_Na1 + beta_Na4 * I1_Na + alpha_Na12 * IC_Na2 - (beta_Na2 * IF_Na + alpha_Na3 * IF_Na + alpha_Na4 * IF_Na + beta_Na12 * IF_Na)
  d(I1_Na)/dtime = alpha_Na4 * IF_Na + beta_Na5 * I2_Na - (beta_Na4 * I1_Na + alpha_Na5 * I1_Na)
  d(I2_Na)/dtime = alpha_Na5 * I1_Na - beta_Na5 * I2_Na
  d(IC_Na2)/dtime = alpha_Na11 * IC_Na3 + beta_Na12 * IF_Na + beta_Na3 * C_Na2 - (beta_Na11 * IC_Na2 + alpha_Na12 * IC_Na2 + alpha_Na3 * IC_Na2)
  d(IC_Na3)/dtime = beta_Na11 * IC_Na2 + beta_Na3 * C_Na3 - (alpha_Na11 * IC_Na3 + alpha_Na3 * IC_Na3)
  alpha_Na11 = 3.802 / (0.1027 * exp((-(V + 2.5)) / 17) + 0.2 * exp((-(V + 2.5)) / 150))
  alpha_Na12 = 3.802 / (0.1027 * exp((-(V + 2.5)) / 15) + 0.23 * exp((-(V + 2.5)) / 150))
  alpha_Na13 = 3.802 / (0.1027 * exp((-(V + 2.5)) / 12) + 0.25 * exp((-(V + 2.5)) / 150))
  beta_Na11 = 0.1917 * exp((-(V + 2.5)) / 20.3)
  beta_Na12 = 0.2 * exp((-(V - 2.5)) / 20.3)
  beta_Na13 = 0.22 * exp((-(V - 7.5)) / 20.3)
  alpha_Na3 = 7e-07 * exp((-(V + 7)) / 7.7)
  beta_Na3 = 0.0084 + 2e-05 * (V + 7)
  alpha_Na2 = 1 / (0.188495 * exp((-(V + 7)) / 16.6) + 0.393956)
  beta_Na2 = alpha_Na13 * alpha_Na2 * alpha_Na3 / (beta_Na13 * beta_Na3)
  alpha_Na4 = alpha_Na2 / 1000
  beta_Na4 = alpha_Na3
  alpha_Na5 = alpha_Na2 / 95000
  beta_Na5 = alpha_Na3 / 50
Component sodium_background_current
  values: g_Nab = 0.0026 milliS per microF
  i_Nab = g_Nab * (V - E_Na)
Component potassium_concentration
  values: Ki = 143720 micromolar
  d(Ki)/dtime = (-(i_Kto_f + i_Kto_s + i_K1 + i_Ks + i_Kss + i_Kur + i_Kr - 2 * i_NaK)) * Acap * Cm / (Vmyo * F)
Component fast_transient_outward_potassium_current
  values: g_Kto_f = 0.4067 milliS per microF, ato_f = 0.00265563, ito_f = 0.999977
  i_Kto_f = g_Kto_f * ato_f^3 * ito_f * (V - E_K)
  E_K = R * T / F * ln(Ko / Ki)
  d(ato_f)/dtime = alpha_a * (1 - ato_f) - beta_a * ato_f
  d(ito_f)/dtime = alpha_i * (1 - ito_f) - beta_i * ito_f
  alpha_a = 0.18064 * exp(0.03577 * (V + 30))
  beta_a = 0.3956 * exp((-0.06237) * (V + 30))
  alpha_i = 0.000152 * exp((-(V + 13.5)) / 7) / (0.0067083 * exp((-(V + 33.5)) / 7) + 1)
  beta_i = 0.00095 * exp((V + 33.5) / 7) / (0.051335 * exp((V + 33.5) / 7) + 1)
Component slow_transient_outward_potassium_current
  values: g_Kto_s = 0 milliS per microF, ato_s = 0.000417069, ito_s = 0.998543
  i_Kto_s = g_Kto_s * ato_s * ito_s * (V - E_K)
  d(ato_s)/dtime = (ass - ato_s) / tau_ta_s
  d(ito_s)/dtime = (iss - ito_s) / tau_ti_s
  ass = 1 / (1 + exp((-(V + 22.5)) / 7.7))
  iss = 1 / (1 + exp((V + 45.2) / 5.7))
  tau_ta_s = 0.493 * exp((-0.0629) * V) + 2.058
  tau_ti_s = 270 + 1050 / (1 + exp((V + 45.2) / 5.7))
Component time_independent_potassium_current
  i_K1 = 0.2938 * Ko / (Ko + 210) * (V - E_K) / (1 + exp(0.0896 * (V - E_K)))
Component slow_delayed_rectifier_potassium_current
  values: g_Ks = 0.00575 milliS per microF, nKs = 0.000262753
  i_Ks = g_Ks * nKs^2 * (V - E_K)
  d(nKs)/dtime = alpha_n * (1 - nKs) - beta_n * nKs
  alpha_n = 4.81333e-06 * (V + 26.5) / (1 - exp((-0.128) * (V + 26.5)))
  beta_n = 9.53333e-05 * exp((-0.038) * (V + 26.5))
Component ultra_rapidly_activating_delayed_rectifier_potassium_current
  values: g_Kur = 0.16 milliS per microF, aur = 0.000417069, iur = 0.998543
  i_Kur = g_Kur * aur * iur * (V - E_K)
  d(aur)/dtime = (ass - aur) / tau_aur
  d(iur)/dtime = (iss - iur) / tau_iur
  tau_aur = 0.493 * exp((-0.0629) * V) + 2.058
  tau_iur = 1200 - 170 / (1 + exp((V + 45.2) / 5.7))
Component non_inactivating_steady_state_potassium_current
  values: g_Kss = 0.05 milliS per microF, aKss = 0.000417069, iKss = 1
  i_Kss = g_Kss * aKss * iKss * (V - E_K)
  d(aKss)/dtime = (ass - aKss) / tau_Kss
  d(iKss)/dtime = 0
  tau_Kss = 39.3 * exp((-0.0862) * V) + 13.17
Component rapid_delayed_rectifier_potassium_current
  values: g_Kr = 0.078 milliS per microF, O_K = 0.000175298, C_K1 = 0.000992513, C_K2 = 0.000641229, I_K = 3.19129e-05, kb = 0.036778 per millisecond, kf = 0.023761 per millisecond
  i_Kr = g_Kr * O_K * (V - R * T / F * ln((0.98 * Ko + 0.02 * Nao) / (0.98 * Ki + 0.02 * Nai)))
  C_K0 = 1 - (C_K1 + C_K2 + O_K + I_K)
  d(C_K2)/dtime = kf * C_K1 + beta_a1 * O_K - (kb * C_K2 + alpha_a1 * C_K2)
  d(C_K1)/dtime = alpha_a0 * C_K0 + kb * C_K2 - (beta_a0 * C_K1 + kf * C_K1)
  d(O_K)/dtime = alpha_a1 * C_K2 + beta_i * I_K - (beta_a1 * O_K + alpha_i * O_K)
  d(I_K)/dtime = alpha_i * O_K - beta_i * I_K
  alpha_a0 = 0.022348 * exp(0.01176 * V)
  beta_a0 = 0.047002 * exp((-0.0631) * V)
  alpha_a1 = 0.013733 * exp(0.038198 * V)
  beta_a1 = 6.89e-05 * exp((-0.04178) * V)
  alpha_i = 0.090821 * exp(0.023391 * (V + 5))
  beta_i = 0.006497 * exp((-0.03268) * (V + 5))
Component sodium_potassium_pump_current
  values: i_NaK_max = 0.88 picoA per picoF, Km_Nai = 21000 micromolar, Km_Ko = 1500 micromolar
  i_NaK = i_NaK_max * f_NaK * 1 / (1 + (Km_Nai / Nai)^1.5) * Ko / (Ko + Km_Ko)
  f_NaK = 1 / (1 + 0.1245 * exp((-0.1) * V * F / (R * T)) + 0.0365 * sigma * exp((-V) * F / (R * T)))
  sigma = 1 / 7 * (exp(Nao / 67300) - 1)
Component calcium_activated_chloride_current
  values: g_ClCa = 10 milliS per microF, E_Cl = -40 millivolt, Km_Cl = 10 micromolar
  i_ClCa = g_ClCa * O_ClCa * Cai / (Cai + Km_Cl) * (V - E_Cl)
  O_ClCa = 0.2 / (1 + exp((-(V - 46.7)) / 7.8))

This is Computer model of action potential of mouse ventricular myocytes (CellML model, repository ModelEngineering/ExplorerSB).

Publication: PMID 15142845

This CellML model runs in both OpenCell and COR to reproduce the the action potential traces from Figure 16 of the publication. This model represents the APICAL CELL variant as described in Bondarenko et al.'s 2004 paper.
ABSTRACT: We have developed a mathematical model of the mouse ventricular myocyte action potential (AP) from voltage-clamp data of the underlying currents and Ca2+ transients. Wherever possible, we used Markov models to represent the molecular structure and function of ion channels. The model includes detailed intracellular Ca2+ dynamics, with simulations of localized events such as sarcoplasmic Ca2+ release into a small intracellular volume bounded by the sarcolemma and sarcoplasmic reticulum. Transporter-mediated Ca2+ fluxes from the bulk cytosol are closely matched to the experimentally reported values and predict stimulation rate-dependent changes in Ca2+ transients. Our model reproduces the properties of cardiac myocytes from two different regions of the heart: the apex and the septum. The septum has a relatively prolonged AP, which reflects a relatively small contribution from the rapid transient outward K+ current in the septum. The attribution of putative molecular bases for several of the component currents enables our mouse model to be used to simulate the behavior of genetically modified transgenic mice.
The original paper reference is cited below:
Computer model of action potential of mouse ventricular myocytes, Vladimir E. Bondarenko, Gyula P. Szigeti, Glenna C. L. Bett, Song-Jung Kim, and Randall L. Rasmusson, 2004, American Journal of Physiology, 287, H1378-H1403. PubMed ID: 15142845